Pathway figure: Circular PPP1R13B RNA Promotes Chicken Skeletal Muscle Satellite Cell Proliferation and Differentiation via Targeting miR-9-5p
Paper: Circular PPP1R13B RNA Promotes Chicken Skeletal Muscle Satellite Cell Proliferation and Differentiation via Targeting miR-9-5p. Xiaoxu Shen, et al. Animals (Basel). 2021 Aug;11(8):2396. PMC8388737, F6
Text mining of the figure suggests these Homo sapiens genes: FASTK, FOXD3-AS1, IGF2BP3, AKT1, AKT2, AKT3, PIK3CA, PIK3CB, PIK3CD, PIK3CG, PIK3R3, PIK3R4, PIK3R5, PIK3R6, PIK3R1, PIK3R2, IGF1

Caption: A schematic model of circPPP1R13B regulates chicken SMSC proliferation and differentiation. CircPPP1R13B highly expressed in the breast muscle of FMGB compared to that in SMGL, whereas miR-9-5p highly expressed in the breast muscle of SMGL compared to FMGB. Furthermore, circPPP1R13B promotes chicken SMSC proliferation and differentiation via targets miR-9-5p to active IGF2BP3 mediated IGF/PI3K/AKT signaling pathway.
